dkk2 (ZFIN:ZDB-GENE-080204-14)
Organism: Danio rerio
Type: Gene Ontology causal activity model

Annotated activities:
- dkk2 acts causally upstream of or within neuromast development [PMID 23891113]
- dkk2 acts causally upstream of or within liver development [PMID 23484855]